MNXR171916: reaction in the MetaNetX namespace

Reaction: (13Z)-docosenoate + NH4(+) = (13Z)-docosenamide + H2O
Mass and charge balanced.

The same reaction in each source database:
- Rhea 63024: (13Z)-docosenamide + H2O = (13Z)-docosenoate + NH4(+)
